MNXR109948: reaction in the MetaNetX namespace

Reaction: phosphatidylethanolamine (MNXM115) + G00141 (MNXM9331) = G00151 (MNXM13363) + 1,2-Diacyl-sn-glycerol (MNXM738570)
Not balanced or not checked.
Compounds:
- phosphatidylethanolamine (MNXM115; chebi:16038), C7H12NO8P*2, charge 0, SMILES [*]C(=O)OCC(COP(=O)(O)OCCN)OC([*])=O
- G00141 (MNXM9331; keggG:G00141)
- G00151 (MNXM13363; keggG:G00151)
- 1,2-Diacyl-sn-glycerol (MNXM738570; keggC:C00641), C5H6O5*2, charge 0, SMILES [*]C(=O)OCC(CO)OC([*])=O
EC numbers: 2.7.-.-

The same reaction in each source database:
- KEGG R05924: Phosphatidylethanolamine + G00141 <=> 1,2-Diacyl-sn-glycerol + G00151
